Relations of Homo sapiens 3-dehydro-L-gulonate in Recon X, through Pathway Commons
These relations were computed from reaction records, so a cited paper may support only one of the underlying steps.

3-dehydro-L-gulonate is produced from L-gulonate [PMID 6821187, 15809331]; L-xylulose [PMID 6821187].
3-dehydro-L-gulonate is used to produce L-gulonate [PMID 6821187]; L-xylulose [PMID 6821187, 14007506].